One subsystem of Nogales2020 - Genome-scale metabolic network of Pseudomonas putida (iJN1462) (BioModels BIOMD0000001093), a genome-scale metabolic model of Pseudomonas putida: 27 reactions and 35 genes.
The model assigns no subsystems; reactions are grouped by the KEGG pathway of their KEGG reaction, so a group may be only a fragment of its pathway.

reaction | equation | compartment | EC | gene rule | PMID
Aminopropanol dehydrogenase reversible | Aminoacetone + H+ + NADH <=> 1-Aminopropan-2-ol + NAD+ | cytosol | 2.3.1.37, 1.1.1.75 | - | -
Aspartate kinase | L-Aspartate + ATP <=> 4-Phospho-L-aspartate + ADP | cytosol | 2.7.2.4 | lysC [PP_4473] | -
Aspartate-semialdehyde dehydrogenase | L-Aspartate 4-semialdehyde + NADP+ + Phosphate <=> 4-Phospho-L-aspartate + H+ + NADPH | cytosol | 1.2.1.11 | asd [PP_1989] | -
Choline dehydrogenase | Choline + NAD+ => Betaine aldehyde + H+ + NADH | cytosol | 1.1.1.1 | betA-II [PP_5064] | -
Betaine-aldehyde dehydrogenase | Betaine aldehyde + H2O + NAD+ => Glycine betaine + 2 H+ + NADH | cytosol | 1.2.1.8 | betB [PP_5063] | -
Betaine-aldehyde dehydrogenase | Betaine aldehyde + H2O + NADP+ => Glycine betaine + 2 H+ + NADPH | cytosol | 1.2.1.8 | betB [PP_5063] | -
Hydroxypyruvate reductase (NADH) | H+ + Hydroxypyruvate + NADH <=> (R)-Glycerate + NAD+ | cytosol | 1.1.1.26, 1.1.1.29, 1.1.1.81 | hprA [PP_0762] | -
Glycerate kinase | ATP + (R)-Glycerate => 3-Phospho-D-glycerate + ADP + H+ | cytosol | 2.7.1.31 | garK [PP_3178] | -
Phosphoglycerate dehydrogenase | 3-Phospho-D-glycerate + NAD+ => 3-Phosphohydroxypyruvate + H+ + NADH | cytosol | 1.1.1.95 | serA [PP_5155] | -
Phosphoserine transaminase | 3-Phosphohydroxypyruvate + L-Glutamate => 2-Oxoglutarate + O-Phospho-L-serine | cytosol | 2.6.1.52 | serC [PP_1768] | -
Phosphoserine phosphatase (L-serine) | H2O + O-Phospho-L-serine => Phosphate + L-Serine | cytosol | 3.1.3.3 | serB [PP_4909] | -
Cystathionine beta synthase | L-Homocysteine + L-Serine => L-Cystathionine + H2O | cytosol | 4.2.1.22 | PP_0658 | -
Cystathionine g lyase | L-Cystathionine + H2O => 2-Oxobutanoate + L-Cysteine + Ammonium | cytosol | 4.4.1.1 | PP_4594 or metB [PP_0659] | -
Glycine hydroxymethyltransferase, reversible | L-Serine + 5,6,7,8-Tetrahydrofolate => Glycine + H2O + 5,10-Methylenetetrahydrofolate | cytosol | 2.1.2.1 | glyA-II [PP_0671] or glyA-I [PP_0322] | -
Glycine oxidase | Glycine + H2O + O2 => Glyoxylate + Hydrogen peroxide + Ammonium | cytosol | 1.4.3.19, 1.4.3.3 | thiO [PP_0612] | -
Threonine aldolase | L-Threonine <=> Acetaldehyde + Glycine | cytosol | 4.1.2.5, 4.1.2.48 | ltaE [PP_0321] | -
L-serine deaminase | L-Serine => Ammonium + Pyruvate | cytosol | 4.3.1.15, 4.3.1.19, 4.3.1.17 | tdcG-III [PP_3144] or tdcG-I [PP_0297] or tdcG-II [PP_0987] | -
Tryptophan synthase (indoleglycerol phosphate) | C'-(3-Indolyl)-glycerol 3-phosphate + L-Serine => Glyceraldehyde 3-phosphate + H2O + L-Tryptophan | cytosol | 4.2.1.20 | trpA [PP_0082] and trpB [PP_0083] | -
Tryptophan synthase (indoleglycerol phosphate) | C'-(3-Indolyl)-glycerol 3-phosphate + L-Serine => Glyceraldehyde 3-phosphate + H2O + L-Tryptophan | cytosol | 4.2.1.20 | trpA [PP_0082] and trpB [PP_0083] | -
Phosphoglycerate mutase | D-Glycerate 2-phosphate <=> 3-Phospho-D-glycerate | cytosol | 5.4.2.1, 5.4.2.11, 5.4.2.12 | gpmI [PP_5056] | -
Hydroxypyruvate reductase (NADPH) | H+ + Hydroxypyruvate + NADPH => (R)-Glycerate + NADP+ | cytosol | 1.1.1.79, 1.1.1.81 | ttuD [PP_4300] | -
Homoserine dehydrogenase (NADPH) | L-Homoserine + NADP+ <=> L-Aspartate 4-semialdehyde + H+ + NADPH | cytosol | 1.1.1.3 | PP_0664 or hom [PP_1470] | -
Homoserine kinase | ATP + L-Homoserine => ADP + H+ + O-Phospho-L-homoserine | cytosol | 2.7.1.39 | thrB [PP_0121] | -
Threonine synthase | H2O + O-Phospho-L-homoserine => Phosphate + L-Threonine | cytosol | 4.2.3.1 | thrC [PP_1471] or PP_0662 | -
L-threonine deaminase | L-Threonine => 2-Oxobutanoate + Ammonium | cytosol | 4.3.1.19 | ilvA-I [PP_3446] or PP_4430 or ilvA-II [PP_5149] | -
Sarcosine oxidase | H2O + O2 + Sarcosine => Formaldehyde + Glycine + Hydrogen peroxide | cytosol | 1.5.3.1 | soxB [PP_0323] and soxD [PP_0324] and soxA [PP_0325] and soxG [PP_0326] | -
Aminoacetone:oxygen oxidoreductase(deaminating)(flavin-containing) | Aminoacetone + H2O + O2 => Hydrogen peroxide + Methylglyoxal + Ammonium | cytosol | 1.4.3.4, 1.4.3.21, 1.4.3.6 | - | -

Genes: asd, lysC, betA-II, PP_4594, metB, PP_0658, glyA-II, glyA-I, garK, hprA, thiO, ttuD, PP_0664, hom, thrB, serA, gpmI, serC, serB, soxB, soxD, soxA, soxG, tdcG-III, tdcG-I, tdcG-II, ltaE, thrC, PP_0662, trpA, trpB, ilvA-I, PP_4430, ilvA-II, betB

Subsystem: Glycine, serine and threonine metabolism